1,2-propanediol degradation in Clostridioides difficile (strain 630) (Peptoclostridium difficile)

Class: Polyol metabolism

Member: Phosphate propanoyltransferase, gene pduL (CD630_19200), UniProt Q187N2, EC 2.3.1.222
  propanoyl-CoA + phosphate = propanoyl phosphate + CoA [RHEA:28046]
  Cofactors: Zn(2+)
  Location: Bacterial microcompartment
  Function: Involved in 1,2-propanediol (1,2-PD) utilization within the bacterial microcompartment (BMC) dedicated to 1,2-PD degradation by catalyzing the conversion of propanoyl-CoA to propanoyl-phosphate.
